Engineered MBP-specific human Tregs ameliorate MOG-induced EAE through IL-2-triggered inhibition of effector T cells
Engineered MBP-specific human Tregs ameliorate MOG-induced EAE through IL-2-triggered inhibition of effector T cells. Yong Chan Kim, et al. J Autoimmun. 2018 Aug;92:77-86. PMC6054915, F6

MOG or MBP-specific T cell clones are initially activated with production of IL-2 by MOG or MBP-presentation by APCs. Effector cell produced IL-2 provides a strong secondary signal during the expansion of MOG- or MBP-specific T effectors in draining lymph nodes and inflamed CNS, resulting pathogenic demyelination. With an infusion of MBP-specific single clonal Tregs, these engineered Tregs are activated upon the presentation of MBP p85-99 peptide and IL-2 secreted from T effectors with sharing of APCs or separately in a proximal distance. Activated Tregs subsequently secret soluble suppressive factor(s) to enable the contactless bystander suppression in the local inflamed milieu, suppressing further proliferation of localized pathogenic T effectors by shutdown of phosphorylation of Stat5, a critical downstream signaling pathway of IL-2.

Possible Homo sapiens genes, matched automatically to the figure's text: TEF, MBP, MOG, APC
Possible Mus musculus genes, matched automatically to the figure's text: Tef, Mbp, Mog, Apc
